Biosynthetic pathway of potato solanidanes diverged from that of spirosolanes due to evolution of a dioxygenase
The biosynthetic pathway of potato solanidanes diverged from that of spirosolanes due to evolution of a dioxygenase. Ryota Akiyama, et al. Nat Commun. 2021;12:1300. PMC7910490, F1

Common steps between potato and tomato are shaded green. Steps specific to tomato or potato are indicated by red or yellow shade, respectively. White and dashed black arrows represent characterized and uncharacterized reactions, respectively. The reaction step characterized in this work, by DPS (Dioxygenase for Potato Solanidane synthesis), is shown in red arrow. PGA POTATO GLYCOALKALOID BIOSYNTHESIS, GAME GLYCOALKALOID METABOLISM, 16DOX 22,26-hydroxycholesterol 16α-hydroxylase, 3βHSD1 3β-hydroxysteroid dehydrogenases 1, S5αR2 steroid 5α-reductase 2, UGT uridine diphosphate-dependent glycosyltransferases, Glc glucose, Gal galactose, Rha rhamnose, Xyl xylose. Photos of tomato and potato were taken by Ryota Akiyama, Graduate School of Agricultural Science, Kobe University.

Candidate Homo sapiens genes, from OCR of the figure and alias matching: AIRE, PGA3, PGA4
